Cox4i2 (MGI:MGI:2135755)
Organism: Mus musculus
Type: Gene Ontology causal activity model

Annotated activities:
- Cox4i2 has cytochrome-c oxidase activity [sequence alignment: PMID 11311561]
Other statements:
- Cox4i2 (located in mitochondrial membrane (part of neuron; part of sympathetic nervous system)) [direct assay: PMID 11980919]
- Cox4i2 (located in mitochondrial membrane) [direct assay: PMID 17923681]
- Cox4i2 (located in mitochondrion (part of brain)) [high throughput direct assay: PMID 14651853]
- Cox4i2 (located in mitochondrion (part of liver)) [high throughput direct assay: PMID 14651853]
- Cox4i2 (located in mitochondrion (part of metanephros)) [high throughput direct assay: PMID 14651853]
- Cox4i2 (located in mitochondrion) [high throughput direct assay: PMID 18614015]
- Cox4i2 (part of respiratory chain complex IV) [sequence alignment: PMID 11311561]